A compound

[Properties]
- Formula: C20H31N4O16P
- Exact mass: 614.1473
- Mol weight: 614.45

[Reactions]
- this compound + 2 Ferrocytochrome b5 + Oxygen + 2 H+ <=> CMP-N-glycoloylneuraminate + 2 Ferricytochrome b5 + H2O (R01115, EC 1.14.18.2)
- CTP + N-Acetylneuraminate <=> Diphosphate + this compound (R01117, EC 2.7.7.43)
- this compound <=> Colominic acid(non-reducing N- or O-acylneuraminyl residue) (R01119)
- this compound <=> Glycolipid (R01120)
- this compound + 1,2-Diacyl-3-beta-D-galactosyl-sn-glycerol <=> CMP + 1,2-Diacyl-3-[3-(alpha-D-N-acetylneuraminyl)-beta-D-galactosyl]-sn-glycerol (R03468, EC 2.4.3.5)
- this compound + Lactosylceramide <=> CMP + GM3 (R03488, EC 2.4.3.9)
- this compound + Lactosylceramide <=> CMP + alpha-N-Acetylneuraminyl-2,6-beta-galactosyl-1,4-beta-D-glucosylceramide (R03489, EC 2.4.3.1)
- this compound + N-Acetyllactosamine <=> CMP + alpha-N-Acetylneuraminyl-2,6-beta-D-galactosyl-1,4-N-acetyl-beta-D-glucosamine (R04532, EC 2.4.3.1)
- this compound + alpha-N-Acetylneuraminyl-2,3-beta-D-galactosyl-R <=> CMP + alpha-N-Acetylneuraminyl-2,8-alpha-N-acetylneuraminyl-2,3-beta-D-galactosyl-R (R04564, EC 2.4.3.8)
- this compound + GM3 <=> CMP + GD3 (R04583, EC 2.4.3.8)
- this compound + beta-D-Galactosyl-1,3-N-acetyl-alpha-D-galactosaminyl-R <=> CMP + alpha-N-Acetylneuraminyl-2,3-beta-D-galactosyl-1,3-N-acetyl-alpha-D-galactosaminyl-R (R04590, EC 2.4.3.4)
- this compound + beta-D-Galactosyl-1,4-N-acetyl-D-glucosaminyl-glycoprotein <=> CMP + alpha-N-Acetylneuraminyl-2,3-beta-D-galactosyl-1,4-N-acetyl-D-glucosaminyl-glycoprotein (R04596, EC 2.4.3.6)
- this compound + GA2 <=> CMP + N-Acetyl-D-galactosaminyl-(N-acetylneuraminyl)-D-galactosyl-D-glucosylceramide (R04630, EC 2.4.3.9)
- this compound + N-Acetyl-D-galactosaminyl-(N-acetylneuraminyl)-D-galactosyl-D-glucosylceramide <=> CMP + GD2 (R04632, EC 2.4.3.8)
- this compound + alpha-N-Acetylneuraminyl-2,3-beta-D-galactosyl-1,3-N-acetyl-D-galactosaminyl-R <=> CMP + alpha-N-Acetylneuraminyl-2,3-beta-D-galactose-1,3-(alpha-N-acetylneuraminyl-2,6)-N-acetyl-D-galactosaminyl-R (R04635, EC 2.4.3.7)
- this compound + GA1 <=> CMP + D-Galactosyl-N-acetyl-D-galactosaminyl-(N-acetylneuraminyl)-D-galactosyl-D-glucosylceramide (R04647, EC 2.4.3.9)
- this compound + D-Galactosyl-N-acetyl-D-galactosaminyl-(N-acetylneuraminyl)-D-galactosyl-D-glucosylceramide <=> CMP + N-Acetylneuraminyl-D-galactosyl-N-acetyl-D-galactosaminyl-(N-acetylneuraminyl)-D-galactosyl-D-glucosylceramide (R04648, EC 2.4.3.2, 2.4.99.2)
- this compound + D-Galactosyl-N-acetyl-D-galactosaminyl-(N-acetylneuraminyl)-D-galactosyl-D-glucosylceramide <=> CMP + GD1b (R04649, EC 2.4.3.8)
- this compound + beta-D-Galactosyl-(1->4)-N-acetyl-beta-D-glucosaminyl-(1->3)-beta-D-galactosyl-(1->4)-beta-D-glucosyl-(1<->1)-ceramide <=> CMP + alpha-N-Acetylneuraminyl-2,3-beta-D-galactosyl-1,4-N-acetyl-beta-D-glucosaminyl-1,3-beta-D-galactosyl-1,4-D-glucosylceramide (R04656, EC 2.4.3.6)
- this compound + N-Acetylneuraminyl-D-galactosyl-N-acetyl-D-galactosaminyl-(N-acetylneuraminyl)-D-galactosyl-D-glucosylceramide <=> CMP + GT1a (R04660, EC 2.4.99.-)
- this compound + N-Acetylneuraminyl-D-galactosyl-N-acetyl-D-galactosaminyl-(N-acetylneuraminyl)-D-galactosyl-D-glucosylceramide <=> CMP + GT1b (R04661, EC 2.4.3.8)
- this compound + GT1a <=> CMP + GQ1 (R05113, EC 2.4.3.8)
- this compound + GT1b <=> CMP + GQ1 (R05114, EC 2.4.99.-)
- this compound + GD1b <=> CMP + GT1b (R05116, EC 2.4.3.2)
- this compound + beta-D-Galactosyl-1,4-N-acetyl-D-glucosaminyl-glycoprotein <=> CMP + alpha-N-Acetylneuraminyl-2,6-beta-D-galactosyl-1,4-N-acetyl-D-glucosaminyl-glycoprotein (R05580, EC 2.4.3.1)
- this compound + beta-D-Galactosyl-(1->3)-N-acetyl-beta-D-galactosaminyl-R <=> CMP + N-Acetyl-alpha-neuraminyl-(2->3)-beta-D-galactosyl-(1->3)-N-acetyl-beta-D-galactosaminyl-R (R11715, EC 2.4.3.2)
- this compound + N-Acetyl-alpha-neuraminyl-(2->3)-beta-D-galactosyl-(1->3)-N-acetyl-beta-D-glucosaminyl-R <=> CMP + N-Acetyl-alpha-neuraminyl-(2->3)-beta-D-galactosyl-(1->3)-[N-acetyl-alpha-neuraminyl-(2->6)]-N-acetyl-beta-D-glucosaminyl-R (R12636, EC 2.4.3.10)
- Acetyl-CoA + this compound <=> CoA + CMP-N-acetyl-9-O-acetyl-beta-neuraminate (R13416, EC 2.3.1.45)

[Pathways]
- O-Antigen nucleotide sugar biosynthesis (map00541)
- Metabolic pathways (map01100)
- Biosynthesis of nucleotide sugars (map01250)

[Modules]
- CMP-Neu5Ac biosynthesis, bacteria, UDP-GlcNAc => CMP-Neu5Ac (M00922)
- CMP-Neu5Ac/Neu5Gc biosynthesis, animals, UDP-GlcNAc => CMP-Neu5Ac => CMP-Neu5Gc (M00955)

[Networks]
- N-Glycan biosynthesis (nt06015)

[Classification]
- Nucleotide sugars [br08020.html] > Monosaccharides vs nucleotides

The compound described above: CMP-N-acetylneuraminate
KEGG compound C00128
Also called: CMP-N-acetyl-beta-neuraminate

[Comment]
- Same as: G10616

[Cross-references]
- CAS: 3063-71-6
- PubChem: 3428
- ChEBI: 16556
- PDB-CCD: NCC[PDBj]
- J-GLOBAL: J472.301E
